Text mining of the figure suggests these Homo sapiens genes: RNF8, RNF168, ATM, MDC1, MRE11, RAD50

Caption: A simplified scheme of chromatin changes in response to double-strand break (DSB) occurrence highlighting a central role of the ATM kinase. DSBs are recognized by the MRN complex (MRE11; RAD50; NBS1), which leads to activation of the ATM kinase. In parallel DNA damage-induced chromatin changes lead to c-Abl tyrosine kinase activation. C-Abl phosphorylates TIP60 (also known as KAT5) acetyltrasferase, which acetylates ATM to elicit full activation of this kinase. Interaction between ATM and TIP60 is facilitated by FOXO3A transcription factor. Binding of TIP60 to methylated histones (predominantly H3K9me3) is required for its action on ATM and other histone substrates (e.g., H4). TIP60 acetylates histones leading to the formation of open relaxed chromatin structure. This step is facilitated by p400 histone chaperone-mediated variant histone exchange at DSBs (H2A.X is replaced by HA2.Z) occurring in close proximity to DSBs (up to ca 3,5 kb away from a DSB). The main substrate of ATM kinase is histone H2A.X and phospho-H2A.X (termed γH2A.X) spreads away from the DSBs into megabase sized domains. Phospho-H2A.X is recognized by MDC1 adapter protein, which is also the substrate of ATM., Phospho-MDC1 in turn recruits RNF8 ubiquitin ligase. Linker histone H1 is the main substrate of RNF8 and ubiquitinated H1 is recognized by RNF168 ubiquitin ligase. RNF168 ubiquitinates histone H2A on K13/15, which facilitates recruitment of the key adapter protein 53BP1. Stable binding of 53BP1 also requires its association with methylated histone H4 (K20me2)., Of note histone methylation is a constitutive chromatin mark, whereas both histone acetylation and ubiquitination are dynamic DNA damage-induced modifications. 53BP1 serves as critical regulation of DSB repair pathway choice and promotes NHEJ repair by inhibiting DNA resection (a critical step in homologous recombination (HR) repair). ATM is also implicated in the repair of heterochromatin DSBs by phosphorylating KAP1 protein, which in turn promotes opening of heterochromatin to allow for the access of the DNA repair machinery.
Paper: New factors in mammalian DNA repair—the chromatin connection. G Raschellà, et al. Oncogene. 2017 Aug 17;36(33):4673-4681. PMC5562846, Figure 1
Pathway figure: Simplified scheme of chromatin changes in response to double-strand break (DSB) occurrence highlighting a central role of the ATM kinase
